Reaction: (R)-8-oxocitronellyl enol:NADP+ oxidoreductase
KEGG reaction R12519

[Equation]
(6E)-8-Oxogeranial + NADPH + H+ <=> (R)-8-Oxocitronellyl enol + NADP+

[Compounds]
NADPH (C00005, C21H30N7O17P3)
NADP+ (C00006, C21H29N7O17P3)
H+ (C00080, H)
(6E)-8-Oxogeranial (C17622, C10H14O2)
(R)-8-Oxocitronellyl enol (C20615, C10H16O2)

[Enzymes]
8-oxogeranial reductase (EC 1.3.1.123)
